Subunit: BACH1
Organism: Homo sapiens

Complexes listed under this subunit:
1. BACH1 x2, FBXO22 [PDB; PDB:8ua3]
2. BACH1 x2, FBXL17 x2 [PDB; PDB:8uah, PDB:8ubv]
3. bZIP transcription factor complex, BACH1-MAF: BACH1, MAF [ComplexPortal; PMID 33809182, 14755292, 33897412, 20102225]
4. bZIP transcription factor complex, ATF7-BACH1: BACH1, ATF7 [ComplexPortal; PMID 20102225, 14755292, 23661758, 28186491]
5. bZIP transcription factor complex, BACH1-BATF: BACH1, BATF [ComplexPortal; PMID 20102225, 14755292, 23661758, 28186491]
6. bZIP transcription factor complex, BACH1-DDIT3: BACH1, DDIT3 [ComplexPortal; PMID 33809182, 14755292, 23661758, 28186491]
7. bZIP transcription factor complex, BACH1-MAFG: BACH1, MAFG [ComplexPortal; PMID 23661758, 33809182, 14755292, 28186491, 33897412]
8. bZIP transcription factor complex, BACH1-MAFF: BACH1, MAFF [ComplexPortal; PMID 23661758, 33809182, 14755292, 28186491, 33897412]
9. bZIP transcription factor complex, BACH1-CREB1: BACH1, CREB1 [ComplexPortal; PMID 20102225, 23661758, 33809182, 14755292, 28186491]
10. bZIP transcription factor complex, BACH1-MAFB: BACH1, MAFB [ComplexPortal, hu.MAP3; PMID 23661758, 33809182, 14755292, 28186491, 33897412]
11. bZIP transcription factor complex, ATF1-BACH1: BACH1, ATF1 [ComplexPortal; PMID 1655749, 20102225, 23661758, 14755292, 28186491, 12871976]
12. bZIP transcription factor complex, BACH1-MAFK: BACH1, MAFK [ComplexPortal; PMID 23661758, 33809182, 14755292, 28186491, 19011633, 33897412]
13. bZIP transcription factor complex, BACH1-BACH1: BACH1 x2 [ComplexPortal, PDB; PMID 33809182, 14755292, 23661758, 28186491; PDB:2ihc, PDB:9gp5, PDB:9gr9, PDB:9gra]